One subsystem of OptFlux repository model iBif452, a genome-scale metabolic model of an organism that the file does not name: 1 reaction.

Boundary reactions, boundary, both ways: Cys-Gly_C5H10N2O3S.

Subsystem: Glutathione/Exchange